Relations of Homo sapiens NPM1 in PhosphoSitePlus, through Pathway Commons

NPM1 has its phosphorylation controlled by AKT1 [PMID 21983960, 25071014, 25159151]; ATR [PMID 15082766, 16565220, 16912078, 17287340, 17446864, 18220336 and 60 more]; AURKA [PMID 15082766, 16565220, 16912078, 17287340, 17446864, 18220336 and 60 more]; AURKB [PMID 15082766, 16565220, 16912078, 17287340, 17446864, 18220336 and 60 more]; CDC7 [PMID 12058066, 15190079, 16083285, 16912078, 17287340, 17535915 and 46 more]; CDK1 [PMID 11278991, 12058066, 14670079, 15190079, 16083285, 16565220 and 85 more]; CDK2 [PMID 11278991, 12058066, 14670079, 15190079, 16083285, 16565220 and 84 more]; CDK6 [PMID 12058066, 15190079, 16083285, 16912078, 17287340, 17535915 and 39 more]; CSNK2A1 [PMID 15082766, 16565220, 16912078, 17287340, 17446864, 18220336 and 60 more]; MAP3K8 [PMID 12058066, 15190079, 16083285, 16912078, 17287340, 17535915 and 39 more]; NEK2 [PMID 16565220, 16944950, 17287340, 17446864, 17924679, 18220336 and 58 more]; PLK1 [PMID 15190079, 15358159, 16944950, 19276368, 19413330, 19651622 and 25 more]; PLK2 [PMID 15190079, 15358159, 16944950, 19276368, 19413330, 19651622 and 25 more]; PLK3 [PMID 15190079, 15358159, 16944950, 19276368, 19413330, 19651622 and 25 more].
NPM1 has its state changed by AURKB [PMID 15082766, 16565220, 16912078, 17215513, 17287340, 17446864 and 61 more].